Role of the Notch pathway in cell-fate decisions in the somite
Microvascular Skeletal-Muscle Crosstalk in Health and Disease. Gerald J. Pepe, et al. Int J Mol Sci. 2023 Jul;24(13). PMC10341943, F3

Schematic representation of the role of the Notch pathway in cell-fate decisions in the somite. Myogenic and vascular endothelial cells are derived from the dermomyotome comprising bipotent mesodermal myogenic progenitor cells (MPC) that express the transcription factors pax3+/pax7+ and foxc2. The myogenic–endothelial cell fate of MPC cells is regulated by the Notch signaling pathway via control of the pax3: foxc2 genetic equilibrium. From Mayeuf-Louchart et al., 2014 [17]

Automatic matches of the figure's words to Homo sapiens gene names (unchecked): PAX3, LBX1, PECAM1
